MNXR104675: Triacylglycerol acylhydrolase (16:0/18:1(9Z)/18:3(5Z,9Z,12Z))

Reaction: 1,2-Diacyl-sn-glycerol (1-hexadecanoyl,2-(9Z)-octadecenoyl, 16:0/18:1(9Z)) (MNXM145574) + Pinolenic acid (18:3(5Z,9Z,12Z)) (MNXM145797) = Triacylglycerol (16:0/18:1(9Z)/18:3(5Z,9Z,12Z)) (MNXM146634) + H2O (WATER)
Not balanced or not checked.
Compounds:
- 1,2-Diacyl-sn-glycerol (1-hexadecanoyl,2-(9Z)-octadecenoyl, 16:0/18:1(9Z)) (MNXM145574; biggM:12dgr1601819Z)
- Pinolenic acid (18:3(5Z,9Z,12Z)) (MNXM145797; biggM:pa)
- Triacylglycerol (16:0/18:1(9Z)/18:3(5Z,9Z,12Z)) (MNXM146634; biggM:tag1601819Z1835Z9Z12Z)
- H2O (WATER; mnx:WATER), H2O, charge 0, SMILES [H]O[H]

The same reaction in each source database:
- BiGG TAGAH1601819Z1835Z9Z12Z (Triacylglycerol acylhydrolase (16:0/18:1(9Z)/18:3(5Z,9Z,12Z))): H+ + 1,2-Diacyl-sn-glycerol (1-hexadecanoyl,2-(9Z)-octadecenoyl, 16:0/18:1(9Z)) + Pinolenic acid (18:3(5Z,9Z,12Z)) = H2O H2O + Triacylglycerol (16:0/18:1(9Z)/18:3(5Z,9Z,12Z))
- ModelSEED rxn35103 (triacylglycerol acylhydrolase (16:0/18:1(9Z)/18:3(5Z,9Z,12Z)); R_TAGAH1601819Z1835Z9Z12Z): H2O + Triacylglycerol (16:0/18:1(9Z)/18:3(5Z,9Z,12Z)) = H+ + 1,2-Diacyl-sn-glycerol (1-hexadecanoyl,2-(9Z)-octadecenoyl, 16:0/18:1(9Z)) + pinolenic acid (18:3(5Z,9Z,12Z))
